EC 1.2.1.29: aryl-aldehyde dehydrogenase (BRENDA)
Synonyms: aryl-aldehyde dehydrogenase, PcALDH, PcALDH1, PcALDH2
KEGG pathways: Aminobenzoate degradation; Microbial metabolism in diverse environments; Tyrosine metabolism
MetaCyc pathways: (-)-dehydrodiconiferyl alcohol degradation; 4-coumarate degradation (aerobic); 4-coumarate degradation (anaerobic); 4-hydroxybenzoate biosynthesis I (eukaryotes); 4-hydroxybenzoate biosynthesis IV (plants); 4-hydroxymandelate degradation; 4-nitrotoluene degradation I; D-phenylglycine degradation; aromatic biogenic amine degradation (bacteria); benzoate biosynthesis II (CoA-independent, non-beta-oxidative); benzoate biosynthesis III (CoA-dependent, non-beta-oxidative); dopamine degradation; mandelate degradation I; p-cymene degradation to p-cumate; pinoresinol degradation; salicin biosynthesis; salicortin biosynthesis; toluene degradation to benzoate; trans-caffeate degradation (aerobic); vanillin and vanillate degradation I; vanillin and vanillate degradation II
BRENDA pathways: 4-hydroxymandelate degradation; aerobic toluene degradation

Protein:
- Oryctolagus cuniculus [Raison 1966]
- white-rot basidiomycete; Phanerodontia chrysosporium [Nakamura 2010]
- A0A0U2ETT9; Trametes cinnabarina, Trametes cinnabarina MUCL 39533 [Ong 2015]

Reaction and mechanism:
- an aromatic aldehyde + NAD+ + H2O = an aromatic acid + NADH + H+ (ALDH catalysis involves acylation and deacylation); Trametes cinnabarina [Ong 2015]

Natural substrates and products:
- aromatic aldehydes + NAD+ + H2O -> aromatic acids + NADH; Oryctolagus cuniculus [Raison 1966]
- vanillin + NAD+ <=> vanillinic acid + NADH + H+; Trametes cinnabarina, Trametes cinnabarina MUCL 39533 [Ong 2015]

Substrates and products:
- ALDH catalysis involves acylation and deacylation. During acylation, a cysteine nucleophile interacts with the carbonyl carbon of aldehyde forming a thiohemiacetal intermediate, followed by hydride transfer from a tetrahedral thiohemiacetal intermediate to the pyridine ring of NAD(P)+. Then, deacylation occurs involving hydrolysis of the resulting thioester intermediate. Glu268 and Cys296 of PcALDH are potential active site residues; Trametes cinnabarina, Trametes cinnabarina MUCL 39533 [Ong 2015]
- the enzyme is capable of catalysing the oxidation of a number of aromatic aldehydes, but not aliphatic aldehydes; Oryctolagus cuniculus [Raison 1966]
- 3,4,5-trimethoxybenzaldehyde + NAD+ + H2O -> 3,4,5-trimethoxybenzoic acid + NADH + H+; Phanerodontia chrysosporium, Phanerodontia chrysosporium ATCC 34541 [Nakamura 2010]
- 3,4-dihydroxybenzaldehyde + NAD+ + H2O -> 3,4-dihydroxybenzoic acid + NADH + H+; Phanerodontia chrysosporium, Phanerodontia chrysosporium ATCC 34541 [Nakamura 2010]
- 3,4-dimethoxy-5-hydroxybenzaldehyde + NAD+ + H2O -> 3,4-dimethoxy-5-hydroxybenzoic acid + NADH + H+; Phanerodontia chrysosporium, Phanerodontia chrysosporium ATCC 34541 [Nakamura 2010]
- 3,4-dimethoxybenzaldehyde + NAD+ + H2O -> 3,4-dimethoxybenzoic acid + NADH + H+; Phanerodontia chrysosporium, Phanerodontia chrysosporium ATCC 34541 [Nakamura 2010]
- 4-hydroxy-3,5-dimethoxybenzaldehyde + NAD+ + H2O -> 4-hydroxy-3,5-dimethoxybenzoic acid + NADH + H+; Phanerodontia chrysosporium, Phanerodontia chrysosporium ATCC 34541 [Nakamura 2010]
- 4-hydroxy-3-methoxybenzaldehyde + NAD+ + H2O -> 4-hydroxy-3-methoxybenzoic acid + NADH + H+ (4-hydroxy-3-methoxybenzaldehyde i.e. vanillin); Phanerodontia chrysosporium [Nakamura 2010]
- 4-hydroxybenzaldehyde + NAD+ + H2O -> 4-hydroxybenzoic acid + NADH + H+; Phanerodontia chrysosporium [Nakamura 2010]
- benzaldehyde + NAD+ + H2O -> benzoic acid + NADH + H+; Phanerodontia chrysosporium [Nakamura 2010]
- gentisaldehyde + NAD+ -> gentisic acid + NADH; Oryctolagus cuniculus [Raison 1966]

Cofactors:
- NAD+; Trametes cinnabarina [Ong 2015]
- NADH; Trametes cinnabarina [Ong 2015]

Inhibitors (-):
- not inhibited by K+, Na+, NH4+ at 1 mM; Oryctolagus cuniculus [Raison 1966]
- Ca2+; Oryctolagus cuniculus [Raison 1966]
- Mg2+; Oryctolagus cuniculus [Raison 1966]
- Mn2+; Oryctolagus cuniculus [Raison 1966]
- propionaldehyde; Oryctolagus cuniculus [Raison 1966]

Function:
- evolution (in silico analysis of PcALDH indicate that enzyme PcALDH belongs to the ALDH superfamily and class 3 ALDHs); Trametes cinnabarina [Ong 2015]
- metabolism (in filamentous fungi, vanillin is formed in a two-stage process in which ferulic acid is converted to vanillic acid then reduced to vanillin); Trametes cinnabarina [Ong 2015]
- metabolism (results suggest that PcALDHs metabolize aryl-aldehyde compounds generated during fungal degradation of lignin and various aromatic xenobiotics); Phanerodontia chrysosporium [Nakamura 2010]
- physiological function (reduction of vanillic acid to vanillin is catalysed by the key enzyme aryl-aldehyde dehydrogenase); Trametes cinnabarina [Ong 2015]

Expression:
- up-regulated (up-regulation of PcALDH1 and PcALDH2 in response to exogenous addition of vanillin, which is an abundant key intermediate in the lignin biodegradation process, basidiomycetes presumably respond to vanillin by activating and optimizing ligninolytic processes); Phanerodontia chrysosporium [Nakamura 2010]

Localisation:
- enzyme PcALDH contains a signal peptide; Trametes cinnabarina [Ong 2015]

Source tissue:
- liver; Oryctolagus cuniculus [Raison 1966]
- mycelium; Trametes cinnabarina [Ong 2015]

Molecular weight:
- 53300 Da (PcALDH1, calculated from sequence); Phanerodontia chrysosporium [Nakamura 2010]
- 54400 Da (PcALDH2, calculated from sequence); Phanerodontia chrysosporium [Nakamura 2010]

pH optimum:
- 10; Phanerodontia chrysosporium [Nakamura 2010]

pH range:
- 4-11 (enzymatic reactions carried out at pH 4.0 show only 510% of the maximum activities observed at pH 10.0); Phanerodontia chrysosporium [Nakamura 2010]

pI:
- 5.9 (PcALDH1, estimated from sequence); Phanerodontia chrysosporium [Nakamura 2010]
- 6.1 (PcALDH2, estimated from sequence); Phanerodontia chrysosporium [Nakamura 2010]

Cloning:
- gene PcALDH, cloning from RNA via RT-PCR, sequence comparisons and phylogenetic analysis, DNA and amino acid sequence determination and analysis, recombinant expression in Escherichia coli strain JM109; Trametes cinnabarina [Ong 2015]
- PcALDH1 and PcALDH2 expressed as C-terminal histidine-tagged proteins in Escherichia coli cells; Phanerodontia chrysosporium [Nakamura 2010]

Purification:
- partially; Oryctolagus cuniculus [Raison 1966]
- PcALDH1 and PcALDH2 recombinant protein purified with a His-tag affinity column; Phanerodontia chrysosporium [Nakamura 2010]

Application:
- synthesis (the enzyme can be used for production of bio-vanillin from vanillic acid); Trametes cinnabarina [Ong 2015]

Names used:
- aryl-aldehyde dehydrogenase; Phanerodontia chrysosporium [Nakamura 2010]
- PcALDH; Trametes cinnabarina [Ong 2015]
- PcALDH1; Phanerodontia chrysosporium [Nakamura 2010]
- PcALDH2; Phanerodontia chrysosporium [Nakamura 2010]

References:
[Raison 1966] Raison, J.K.; Henson, G.; Rienits, K.G. The oxidation of gentisaldehyde by nicotinamide-adenine dinucleotide-specific, aromatic aldehyde dehydrogenase from rabbit liver (1966), Biochim. Biophys. Acta, 118, 285-298.
[Nakamura 2010] Nakamura, T.; Ichinose, H.; Wariishi, H. Cloning and heterologous expression of two aryl-aldehyde dehydrogenases from the white-rot basidiomycete Phanerochaete chrysosporium (2010), Biochem. Biophys. Res. Commun., 394, 470-475.
[Ong 2015] Ong, K.; Liew, S.; Mutalib, S.; Murad, A.; Bakar, F. Isolation and cloning of an aryl-aldehyde dehydrogenase gene from the white-rot fungus Pycnoporus cinnabarinus strain MUCL 39533 (2015), Malays. J. Microbiol., 11, 391-397 .